MNXR192547: inositol oxygenase

Reaction: myo-inositol (MNXM1105941) + O2 (MNXM735438) = aldehydo-D-glucuronate (MNXM147428) + H(+) (MNXM1) + H2O (WATER)
Mass and charge balanced.
EC numbers: 1.13.99.1 (inositol oxygenase)

The same reaction in each source database:
- MetaCyc MYO-INOSITOL-OXYGENASE-RXN: dioxygen + myo-inositol => aldehydo-D-glucuronate + H+ + H2O
- ModelSEED rxn20221 (inositol oxygenase; MOO; MYO-INOSITOL-OXYGENASE-RXN.c; meso-inositol oxygenase; myo-inositol oxygenase; myo-inositol:oxygen oxidoreductase): O2 + L-Inositol = H2O + H+ + GLUCURONATE
